Relations of Homo sapiens FER in PhosphoSitePlus, through Pathway Commons

FER controls phosphorylation of AR [PMID 17045208, 23906537]; DPYSL2 [PMID 19276087, 19605366, 20562096, 21437283, 21983960, 22461510 and 2 more]; EZR [PMID 1382070, 9230083, 10377409, 12560083, 14504278, 15197272 and 26 more]; GAB1 [PMID 9658397, 9890893, 10978177, 11323411, 11779868, 15574420 and 29 more]; IRS4 [PMID 15316024, 19410646, 19658100, 22496350, 27184836, 27251275 and 1 more]; JUP [PMID 14517306, 18180459, 20190765, 21437283]; MAPK1 [PMID 8155326, 9124279, 9482941, 9677429, 10206983, 10464310 and 810 more]; MET [PMID 7513258, 7687741, 7731718, 8906793, 9391119, 9444958 and 24 more]; NSF [PMID 15322554, 31194868]; PRKCD [PMID 17117922, 18083107, 18180459, 18707149, 19534553, 20068231 and 12 more]; STAT3 [PMID 8626374, 9305919, 9724754, 10521505, 10542198, 10660304 and 401 more].
FER has its phosphorylation controlled by SRC [PMID 17192257, 17360941, 18083107, 18180459, 18691976, 19159681 and 21 more].